A KEGG ortholog group

Reactions catalysed:
- Delphinidin 3,5-diglucoside + UDP-glucose <=> Delphinidin 3,5,3'-triglucoside + UDP (R07912)
- Delphinidin 3-O-(6''-O-malonyl)-beta-D-glucoside + UDP-glucose <=> Delphinidin 3-O-(6''-O-malonyl)-beta-glucoside-3'-O-beta-glucoside + UDP (R07913)
- Delphinidin 3-glucoside 5-caffoyl-glucoside + UDP-glucose <=> Albireodelphin + UDP (R07923)

Pathways:
- Anthocyanin biosynthesis (map00942)
- Biosynthesis of secondary metabolites (map01110)

Functional classification:
- KEGG Orthology (KO) > Brite Hierarchies > Protein families: metabolism > Glycosyltransferases
- Enzymes > 2. Transferases > 2.4  Glycosyltransferases > 2.4.1  Hexosyltransferases > 2.4.1.238  delphinidin 3,5-di-O-glucoside 3'-O-glucosyltransferase
- Glycosyltransferases > Others > Hydrophobic molecule

This ortholog is anthocyanin 3'-O-beta-glucosyltransferase.
KEGG ortholog K12939
EC: 2.4.1.238

Cross-references:
- GO: 0033837
- CAZy: GT1

References:
- Fukuchi-Mizutani M et al. Biochemical and molecular characterization of a novel UDP-glucose:anthocyanin 3'-O-glucosyltransferase, a key enzyme for blue anthocyanin biosynthesis, from gentian. Plant Physiol 132:1652-63 (2003) doi:10.1104/pp.102.018242
